Adenosylcobalamin biosynthesis in Pseudomonas savastanoi pv. phaseolicola (strain 1448A / Race 6) (Pseudomonas syringae pv. phaseolicola (strain 1448A / Race 6))

Class: Cofactor biosynthesis

Member: Cobyric acid synthase, gene cobQ (PSPPH_3697), UniProt Q48FJ7
  Function: Catalyzes amidations at positions B, D, E, and G on adenosylcobyrinic A,C-diamide. NH(2) groups are provided by glutamine, and one molecule of ATP is hydrogenolyzed for each amidation.
  Evidence for the pathway: by sequence model

Sub-pathway: precorrin-2 from uroporphyrinogen III
Step 1 of 1: Siroheme synthase, gene cysG (PSPPH_3088), UniProt Q48H75, EC 2.1.1.107, 1.3.1.76, 4.99.1.4
  uroporphyrinogen III + 2 S-adenosyl-L-methionine = precorrin-2 + 2 S-adenosyl-L-homocysteine + H(+) [RHEA:32459]
  precorrin-2 + NAD(+) = sirohydrochlorin + NADH + 2 H(+) [RHEA:15613]
  siroheme + 2 H(+) = sirohydrochlorin + Fe(2+) [RHEA:24360]
  Function: Multifunctional enzyme that catalyzes the SAM-dependent methylations of uroporphyrinogen III at position C-2 and C-7 to form precorrin-2 via precorrin-1. Then it catalyzes the NAD-dependent ring dehydrogenation of precorrin-2 to yield sirohydrochlorin. Finally, it catalyzes the ferrochelation of sirohydrochlorin to yield siroheme.
  Evidence for the pathway: by sequence model

Sub-pathway: sirohydrochlorin from precorrin-2
Step 1 of 1: Siroheme synthase, gene cysG (PSPPH_3088), UniProt Q48H75, EC 2.1.1.107, 1.3.1.76, 4.99.1.4
  uroporphyrinogen III + 2 S-adenosyl-L-methionine = precorrin-2 + 2 S-adenosyl-L-homocysteine + H(+) [RHEA:32459]
  precorrin-2 + NAD(+) = sirohydrochlorin + NADH + 2 H(+) [RHEA:15613]
  siroheme + 2 H(+) = sirohydrochlorin + Fe(2+) [RHEA:24360]
  Function: Multifunctional enzyme that catalyzes the SAM-dependent methylations of uroporphyrinogen III at position C-2 and C-7 to form precorrin-2 via precorrin-1. Then it catalyzes the NAD-dependent ring dehydrogenation of precorrin-2 to yield sirohydrochlorin. Finally, it catalyzes the ferrochelation of sirohydrochlorin to yield siroheme.
  Evidence for the pathway: by sequence model

Sub-pathway: cob(II)yrinate a,c-diamide from sirohydrochlorin (anaerobic route)
Step 6 of 10: Cobalt-precorrin-5B C(1)-methyltransferase, gene cbiD (PSPPH_4462), UniProt Q48DG3, EC 2.1.1.195
  Co-precorrin-5B + S-adenosyl-L-methionine = Co-precorrin-6A + S-adenosyl-L-homocysteine [RHEA:26285]
  Function: Catalyzes the methylation of C-1 in cobalt-precorrin-5B to form cobalt-precorrin-6A.
  Evidence for the pathway: by sequence model

Sub-pathway: adenosylcobalamin from cob(II)yrinate a,c-diamide
Step 7 of 7: Adenosylcobinamide-GDP ribazoletransferase, gene cobS (PSPPH_3693), UniProt Q48FK1, EC 2.7.8.26
  alpha-ribazole + adenosylcob(III)inamide-GDP = adenosylcob(III)alamin + GMP + H(+) [RHEA:16049]
  alpha-ribazole 5'-phosphate + adenosylcob(III)inamide-GDP = adenosylcob(III)alamin 5'-phosphate + GMP + H(+) [RHEA:23560]
  Cofactors: Mg(2+)
  Location: Cell inner membrane; Multi-pass membrane protein
  Function: Joins adenosylcobinamide-GDP and alpha-ribazole to generate adenosylcobalamin (Ado-cobalamin). Also synthesizes adenosylcobalamin 5'-phosphate from adenosylcobinamide-GDP and alpha-ribazole 5'-phosphate.
  Evidence for the pathway: by sequence model
